# small acid-soluble spore protein J (minor)
KEGG ortholog K06427
Symbol: sspJ

Genes in model organisms:
  Bacillus subtilis subsp. subtilis 168: sspJ
